Organisms with evidence: Fagopyrum esculentum
Source: MetaCyc

Steps:
1. UDP-α-D-galactose + 1D-chiro-inositol => H+ + fagopyritol A1 + UDP (EC 2.4.1.-)
   enzyme: fagopyritol A1 synthase [Fagopyrum esculentum], encoded by GolS-2 (Q7XZ07); activated by Mn2+
2. fagopyritol A1 + a D-galactoside => fagopyritol A2
   no enzyme is linked to this step in the database
3. fagopyritol A2 + a D-galactoside => fagopyritol A3
   no enzyme is linked to this step in the database

Genes (1): GolS-2

This is the pathway A series fagopyritols biosynthesis

Identifier: PWY-5380
Synonyms: fagopyritol A1 biosynthesis
Pathway class: Cyclitol Degradation; Sugar Derivative Biosynthesis
Linked pathways: 1D-chiro-inositol -> B series fagopyritols biosynthesis
Expected taxonomic range: Caryophyllales
Expected taxonomic range: Caryophyllales
References: PMID 11093720, 11284502

Summary:
General Background

Fagopyritols are galactosyl cyclitols found primarily in seeds of buckwheat (Fagopyrum esculentum). Whereas maturing embryos of many plant seeds accumulate raffinose, stachyose and verbascose (in addition to sucrose) as the predominant soluble sugars, maturing embryos of buckwheat seeds accumulate fagopyritols. These compounds are grouped into two main series: A and B, which differ from the positioning of the O-α-D-galactopyranosyl linkage to 1D-chiro-inositol [(1->3) for A series, (1->2) for B series]. The first fagopyritol of the A series is termed fagopyritol A1. The subsequent di- and tri-galactopyranosyl-fagopyritols (A2 and A3) result from the addition of galactosyl units linked in (1->6)-O-α-D-galactopyranosyl to fagopyritol A1. Fagopyritols of the A series have only been detected so far in the seeds of bluckwheat [PMID 11284502] whereas fagopyritols of the B series have been detected in several other species (mostly fagopyritol B1). Fagopyritols have attracted attention as they are structurally similar to a galactosamine derivative of D-chiro-inositol, a putative insulin mediator, and may be useful in the treatment of non-insulin-dependent diabetes mellitus and polycystic ovary syndrome (for references, see the introduction of [PMID 11093720]).

Key Notes on the enzymes: Crude extracts from immature embryos harvested 20 days after pollination or from buckwheat bran prepared from mature dry seeds did not show any fagopyritol synthase activity using galactinol as galactosyl donor. The same experiments was successful in producing fagopyritol B1 using UDP-galactose instead of galactinol, suggesting that fagopyritol synthases might be homologous to galactinol synthases (GolS). Using conserved oligonucleotide sequences of GolS, two fagopyritol synthases genes (GolS-1 and GolS-2) were identified from cDNA libraries of buckwheat developing seeds harvested 2025 days after pollination. The enzymes catalyze the formation of fagopyritol A1 and B1 but not the subsequent compounds in the series [Ueda05]. To date no enzyme has been identified that can catalyze the formation of fagopyritols A2, B2, A3 or B3.
